MNXR158990: Metabolism (Formation/Degradation) of IleGlyArg

Reaction: glycine (MNXM29) + L-isoleucine (MNXM728337) + L-arginine (MNXM739527) = Isolecyl-Glycyl-Arginine (MNXM744758) + 2 H2O (WATER)
Mass and charge balanced.
Compounds:
- glycine (MNXM29; chebi:57305), C2H5NO2, charge 0, SMILES [NH3+]CC(=O)[O-]
- L-isoleucine (MNXM728337; chebi:58045), C6H13NO2, charge 0, SMILES CC[C@H](C)[C@H]([NH3+])C(=O)[O-]
- L-arginine (MNXM739527; chebi:32682), C6H15N4O2, charge 1, SMILES NC(=[NH2+])NCCC[C@H]([NH3+])C(=O)[O-]
- Isolecyl-Glycyl-Arginine (MNXM744758; biggM:ileglyarg), C14H29N6O4, charge 1, SMILES CCC(C)[C@@H](N)C(=O)NCC(=O)N[C@H](CCCNC(N)=[NH2+])C(=O)O
- H2O (WATER; mnx:WATER), H2O, charge 0, SMILES [H]O[H]

The same reaction in each source database:
- BiGG ILEGLYARGr (Metabolism (Formation/Degradation) of IleGlyArg): L-Arginine + Glycine + L-Isoleucine = 2 H2O H2O + Isolecyl-Glycyl-Arginine
- VMH ILEGLYARGr: 2 Water + Isolecyl-Glycyl-Arginine => Glycine + L-arginine + L-isoleucine
